3-Chlorophenol (cpd09969) in ModelSEED biochemistry

formula C6H5ClO, charge 0, mass 128.0; SMILES Oc1cccc(Cl)c1; InChIKey HORNXRXVQWOLPJ-UHFFFAOYSA-N

KEGG C14270; MetaCyc CPD-10868

Formed in:
- 2,5-DCP + Donor-H2 <=> Cl- + 3-Chlorophenol + Acceptor (rxn20862, EC 1.97.1.-)
- 2,3-DCP + Donor-H2 <=> H+ + Cl- + 3-Chlorophenol + Acceptor (rxn20866, EC 1.97.1.-)
Consumed in:
- NADPH + O2 + H+ + 3-Chlorophenol => H2O + NADP + 3-Chlorocatechol (rxn20874, EC 1.14.13.-)
- NADPH + O2 + H+ + 3-Chlorophenol => H2O + NADP + 4-Chlorocatechol (rxn20875, EC 1.14.13.-)